MNXR170035: reaction in the MetaNetX namespace

Reaction: UMP (MNXM1104823) + 2 H(+) (MNXM1) + 2,3-diacyl-alpha-D-glucosaminyl 1-phosphate (MNXM742087) = UDP-2,3-diacyl-alpha-D-glucosamine (MNXM742086) + H2O (WATER)
Mass and charge balanced.

The same reaction in each source database:
- Rhea 53328: UDP-2,3-diacyl-alpha-D-glucosamine + H2O = 2,3-diacyl-alpha-D-glucosaminyl 1-phosphate + UMP + 2 H(+)
